Pathway figure: The butanone biosynthetic pathway
Paper: Engineering Escherichia coli for Microbial Production of Butanone. Kajan Srirangan, et al. Appl Environ Microbiol. 2016 May 1;82(9):2574-2584. PMC4836414, FIG 1
Automatic matches of the figure's words to Homo sapiens gene names (unchecked): ATD, HPR, PTS, LDHA, C2, ADO

Caption: Schematic representation of the butanone biosynthetic pathway. Green text, heterologous enzymes from Cupriavidus necator (CN) and Clostridium acetobutylicum (CA); green box, fermentative pathway for glycerol dissimilation; yellow box, respiratory pathway for glycerol dissimilation; purple box, sleeping beauty mutase (Sbm) pathway; blue arrows, route to the C3-fementative products; dark-orange box, C2-fermentative pathway; blue box, C3-fermentative pathway; light-orange box, heterologous acetone formation pathway; gray box, heterologous butanone formation pathway; blue text, relevant enzymes for production of various fermentative products as well as the enzymes of the respiratory and fermentative glycerol pathways and the Sbm pathway; red arrows, competing pathways at the pyruvate/acetyl-CoA and propionyl-CoA nodes. Abbreviations: HPr, phosphocarrier protein; Pi, inorganic phosphate; UQ, ubiquinone.
